# Amphecloral (USAN)
KEGG drug D02926
Also called: Amfecloral (INN)

Properties:
Formula: C11H12Cl3N
Exact mass: 263.0035
Mol weight: 264.57

Efficacy:
Appetite suppressant

Interactions:
Drug interaction

Class:
Gastrointestinal agent
DG01705  Anoretic
DG01704  Phenethylamine anorexic

Classification:
Drug groups > Gastrointestinal agent > DG01705  Anoretic > DG01704  Phenethylamine anorexic

Cross-references:
CAS: 5581-35-1
PubChem: 17397083
LigandBox: D02926
NIKKAJI: J8.005E
